Curated chemical-gene interactions, Comparative Toxicogenomics Database
Organism: Homo sapiens

The compound results in decreased activity of protein:
- KCNN4 (PMID 15921678)

Interactions in context:
- the compound inhibits the reaction [6,7-dichloro-1H-indole-2,3-dione 3-oxime results in increased activity of KCNN4 protein] (PMID 17486140)

Effects on cell and tissue processes:
- the compound affects the reaction [lysophosphatidic acid affects calcium ion homeostasis], in Erythrocytes (PMID 27771709)
- the compound inhibits the reaction [Calcimycin results in increased plasma membrane phospholipid scrambling], in Erythrocytes (PMID 27771709)
- the compound inhibits the reaction [lysophosphatidic acid results in increased plasma membrane phospholipid scrambling], in Erythrocytes (PMID 27771709)
- the compound inhibits the reaction [Tetradecanoylphorbol Acetate results in increased plasma membrane phospholipid scrambling], in Erythrocytes (PMID 27771709)

Compound: Charybdotoxin (MeSH D018999)
